Reaction: malonyl-CoA:isoflavone-7-O-beta-D-glucoside 6''-O-malonyltransferase
KEGG reaction R07757

Equation:
Genistin + Malonyl-CoA <=> Malonylgenistin + CoA

Compounds:
CoA (C00010, C21H36N7O16P3S)
Malonyl-CoA (C00083, C24H38N7O19P3S)
Genistin (C09126, C21H20O10)
Malonylgenistin (C16192, C24H22O13)

Substrate-product pairs:
CoA / Malonyl-CoA (RC00004)
Genistin / Malonylgenistin (RC00041)

Pathways:
Isoflavonoid biosynthesis (map00943)

Enzymes:
isoflavone-7-O-beta-glucoside 6''-O-malonyltransferase (EC 2.3.1.115)

Orthologs:
isoflavone 7-O-glucoside-6''-O-malonyltransferase (IF7MAT, K13264)
